Atherosclerosis
Organism: Homo sapiens
Source: UniProt keyword, keyword

Members (8):
ABCA1, APOA1, APOB, APOBR, CETP, LDLRAP1, LPA, RSAD2